ProtocadherinsBeta;StructuralAndAdhesion
Organism: Homo sapiens
Source: Almen2009, classes

Members (16):
1. PCDHB1, PCDHB10, PCDHB11, PCDHB12, PCDHB13, PCDHB14, PCDHB15, PCDHB16, PCDHB2, PCDHB3, PCDHB4, PCDHB5, PCDHB6, PCDHB7, PCDHB8, PCDHB9